# Transferred to 5.4.2.5
EC 2.7.5.5
Class: Transferases > Transferring phosphorus-containing groups > Phosphotransferases with regeneration of donors, apparently catalysing intramolecular transfers (deleted sub-subclass)

[Comment]
Transferred entry: phosphoglucomutase (glucose-cofactor). Now EC 5.4.2.5, phosphoglucomutase (glucose-cofactor)

[History]
EC 2.7.5.5 created 1972, deleted 1984
